Role of TRIP12 in ubiquitination and degradation of NFE2L2/NRF2 by KEAP1 for stress response silencing (Human).
GO-CAM causal activity model. Organism: Homo sapiens.

Activities in causal order:
1. ubiquitin ligase complex scaffold activity, enabled by CUL3 [direct assay: PMID 15601839]
   occurs in: cytoplasm [PMID 28395323]
   part of: proteasome-mediated ubiquitin-dependent protein catabolic process [PMID 15601839]
   directly positively regulates (+) step 2 (KEAP1 ubiquitin-like ligase-substrate adaptor activity) [direct assay: PMID 15601839]

2. ubiquitin-like ligase-substrate adaptor activity, enabled by KEAP1 [direct assay: PMID 15601839]
   input: NFE2L2 [PMID 15601839]
   occurs in: cytoplasm [PMID 15601839]
   part of: proteasome-mediated ubiquitin-dependent protein catabolic process [PMID 15601839]
   directly positively regulates (+) step 3 (RBX1 ubiquitin protein ligase activity) [direct assay: PMID 15601839]

3. ubiquitin protein ligase activity, enabled by RBX1 [direct assay: PMID 15601839]
   input: NFE2L2 [PMID 15601839]
   occurs in: cytoplasm [PMID 27708159]
   part of: proteasome-mediated ubiquitin-dependent protein catabolic process [PMID 15601839]
   provides input for step 4 (TRIP12 ubiquitin-ubiquitin ligase activity) [direct assay: PMID 15601839]

4. ubiquitin-ubiquitin ligase activity, enabled by TRIP12 [direct assay: PMID 40928944]
   input: NFE2L2 [PMID 40928944]
   occurs in: cytoplasm [PMID 40928944]
   part of: protein K29-linked ubiquitination (part of proteasome-mediated ubiquitin-dependent protein catabolic process) [PMID 40928944]
   directly negatively regulates (-) step 5 (NFE2L2 DNA-binding transcription factor activity) [direct assay: PMID 18627766]

5. DNA-binding transcription factor activity, enabled by NFE2L2 [direct assay: PMID 20452972]
   occurs in: nucleus [PMID 15601839]
   part of: response to oxidative stress [PMID 36075446]

Gene products: CUL3, KEAP1, NFE2L2, RBX1, TRIP12